Valine Degradation (SMP0002460, PW002615)

Organism: Arabidopsis thaliana
Category: Metabolite Pathway / Metabolic

Summary:
The degradation of valine starts either in the mitochondria or the cytosol. L-valine reacts with 2-oxoglutarate through a branch-chain amino acid aminotransferase resulting in the release of L-glutamate and 3-methyl-2-oxobutanoate. The latter compound reacts with 2-oxoisovalerate carboxy-lyase resulting in the release of carbon dioxide and isobutanal. Isobutanal can then be turned into isobutanol through a alcohol dehydrogenase

Steps:
1. Transport: α-Ketoisovaleric acid [Mitochondrial Matrix] => α-Ketoisovaleric acid [Cytosol]
2. NAD + α-Ketoisovaleric acid + Coenzyme A => 2-Methylpropanal + Carbon dioxide + NADH; catalyst: branched-chain keto-acid dehydrogenase complex (AT5G09300, LPD2, DIN4, BCE2); in Cytosol
3. 2-Methylpropanal + FAD + Hydrogen Ion => FADH + Methacrylyl-CoA; catalyst: Isovaleryl-CoA dehydrogenase, mitochondrial (IVD); EC 1.3.8.4; in Mitochondrion
4. Methacrylyl-CoA + Water => (S)-3-Hydroxyisobutyryl-CoA; spontaneous; in Cytosol
5. (S)-3-Hydroxyisobutyryl-CoA + Water => Coenzyme A + (S)-3-Hydroxyisobutyric acid + Hydrogen Ion; catalyst: 3-hydroxyisobutyryl-CoA hydrolase 1 (CHY1); EC 3.1.2.-,3.1.2.4; in Peroxisome
6. NAD + (S)-3-Hydroxyisobutyric acid => (S)-Methylmalonic acid semialdehyde + Hydrogen Ion + NADH; catalyst: Probable 3-hydroxyisobutyrate dehydrogenase, mitochondrial (AT4G20930); EC 1.1.1.31; in Mitochondrion
7. NAD + Water + (S)-Methylmalonic acid semialdehyde + Coenzyme A => Propionyl-CoA + Hydrogen Ion + Hydrogen carbonate + NADH; catalyst: Methylmalonate-semialdehyde dehydrogenase [acylating], mitochondrial (ALDH6B2); EC 1.2.1.27; in Mitochondrion
8. (S)-Methylmalonic acid semialdehyde + L-Glutamic acid => Oxoglutaric acid + (S)-beta-Aminoisobutyric acid; in Cytosol
9. Oxoglutaric acid + L-Valine => α-Ketoisovaleric acid + L-Glutamic acid; catalyst: Branched-chain-amino-acid aminotransferase 5, chloroplastic (ATBCAT-5), Branched-chain-amino-acid aminotransferase 3, chloroplastic (BCAT3); EC 2.6.1.42,2.6.1.88; in Chloroplast
10. Oxoglutaric acid + L-Valine => α-Ketoisovaleric acid + L-Glutamic acid; catalyst: Branched-chain-amino-acid aminotransferase 2, chloroplastic (BCAT-2); EC 2.6.1.42; in Chloroplast
11. Oxoglutaric acid + L-Valine => L-Glutamic acid + α-Ketoisovaleric acid; catalyst: Branched-chain-amino-acid aminotransferase 1, mitochondrial (BCAT-1); EC 2.6.1.42; in Mitochondrion
12. Oxoglutaric acid + L-Valine => α-Ketoisovaleric acid + L-Glutamic acid; catalyst: Branched-chain-amino-acid aminotransferase 6 (AT1G50110); EC 2.6.1.42; in Cytosol

Proteins:
Isovaleryl-CoA dehydrogenase, mitochondrial (IVD, Q9SWG0); Branched-chain-amino-acid aminotransferase 5, chloroplastic (ATBCAT-5, Q9FYA6); Probable 3-hydroxyisobutyrate dehydrogenase, mitochondrial (AT4G20930, Q9SUC0); 3-hydroxyisobutyryl-CoA hydrolase 1 (CHY1, Q9LKJ1); Branched-chain-amino-acid aminotransferase 6 (AT1G50110, Q9LPM9); Branched-chain-amino-acid aminotransferase 3, chloroplastic (BCAT3, Q9M401); Branched-chain-amino-acid aminotransferase 2, chloroplastic (BCAT-2, Q9M439); Methylmalonate-semialdehyde dehydrogenase [acylating], mitochondrial (ALDH6B2, Q0WM29); Dihydrolipoyl dehydrogenase 2, mitochondrial (LPD2, Q9M5K2); Lipoamide acyltransferase component of branched-chain alpha-keto acid dehydrogenase complex, mitochondrial (BCE2, Q9M7Z1); 2-oxoisovalerate dehydrogenase subunit beta 2, mitochondrial (DIN4, Q9LDY2); 2-oxoisovalerate dehydrogenase subunit alpha 2, mitochondrial (AT5G09300, Q84JL2); Branched-chain-amino-acid aminotransferase 1, mitochondrial (BCAT-1, Q93Y32)

Metabolites:
(S)-3-Hydroxyisobutyric acid; (S)-3-Hydroxyisobutyryl-CoA; (S)-Methylmalonic acid semialdehyde; (S)-beta-Aminoisobutyric acid; 2-Methylpropanal; Carbon dioxide; Coenzyme A; FAD; FADH; Hydrogen Ion; Hydrogen carbonate; L-Glutamic acid; L-Valine; Methacrylyl-CoA; NAD; NADH; Oxoglutaric acid; Propionyl-CoA; Water; α-Ketoisovaleric acid

References:
PMID 22303262, PMID 12068099, PMID 16667190, PMID 15821880, PMID 14764908, PMID 18162591, PMID 11743115, PMID 10521521, PMID 16415216, PMID 11130712, PMID 27862469, PMID 11130713, PMID 9628582